Zhou2015 - Circadian clock with immune regulator NPR1 (BioModels BIOMD0000000577)

Organism: Arabidopsis thaliana
Publication: PMID 26098366
Annotated as: GO:0042752

Zhou2015 - Circadian clock with immune regulator NPR1
Arabidopsis clock model modified from P2012 (Pokhilko et al., 2013 - BIOMD0000000445) model to include the master immune regulator NPR1 coupling to LHY, TOC1 and PRR7.
Triggers: The Global Quantities contain triggers that allow one to change coupling settings, Salicyclic acid (SA) treatment and npr1 mutants.
LHY_on: true->NPR1 couples to LHY
PRR7_on: true->NPR1 couples to PRR7
WT: true->WT plants, false->npr1 mutant plants
SA: true->SA treated plants, false->no treatment
This model has L=1, i.e. operates only under constant light conditions and is not aiming to make preditions under diurnal conditions. Due to period overshoot only time points after 28h are relevant.
This model is described in the article:
Redox rhythm reinforces the circadian clock to gate immune response.
Zhou M, Wang W, Karapetyan S, Mwimba M, Marqués J, Buchler NE, Dong X.
Nature 2015 Jun;
Abstract:
Recent studies have shown that in addition to the transcriptional circadian clock, many organisms, including Arabidopsis, have a circadian redox rhythm driven by the organism's metabolic activities. It has been hypothesized that the redox rhythm is linked to the circadian clock, but the mechanism and the biological significance of this link have only begun to be investigated. Here we report that the master immune regulator NPR1 (non-expressor of pathogenesis-related gene 1) of Arabidopsis is a sensor of the plant's redox state and regulates transcription of core circadian clock genes even in the absence of pathogen challenge. Surprisingly, acute perturbation in the redox status triggered by the immune signal salicylic acid does not compromise the circadian clock but rather leads to its reinforcement. Mathematical modelling and subsequent experiments show that NPR1 reinforces the circadian clock without changing the period by regulating both the morning and the evening clock genes. This balanced network architecture helps plants gate their immune responses towards the morning and minimize costs on growth at night. Our study demonstrates how a sensitive redox rhythm interacts with a robust circadian clock to ensure proper responsiveness to environmental stimuli without compromising fitness of the organism.

Compartments: default (size 1); def (size 1); No Name (size 1)

Species
- cABAR_m: symbol species_1; in default; initial 0.856
- cPP2C: symbol species_2; in default; initial 0.4027
- cSnRK2: symbol species_3; in default; initial 0.2362
- cs: symbol species_4; in default; initial 0.2843
- cCOP1c: in def; initial 1.3143
- cCOP1d: in def; initial 0.4068
- cCOP1n: in def; initial 0.8445
- cE3: in def; initial 0.1485
- cE3_m: in def; initial 0.2893
- cE3n: in def; initial 0.2234
- cE4: in def; initial 0.4923
- cE4_m: in def; initial 0.2527
- cEC: in def; initial 0.1419
- cEG: in def; initial 0.0206
- cG: in def; initial 0.0137
- cG_m: in def; initial 0.1554
- cL: in def; initial 0.5005
- cLUX: in def; initial 0.6628
- cLUX_m: in def; initial 0.0995
- cL_m: in def; initial 0.9548
- cLm: in def; initial 0.0811
- cNI: in def; initial 0.0699
- cNI_m: in def; initial 0.1502
- cP: in def; initial 0.956
- cP7: in def; initial 0.0849
- cP7_m: in def; initial 0.1811
- cP9: in def; initial 0.0251
- cP9_m: in def; initial 0.0663
- cT: in def; initial 0.0873
- cT_m: in def; initial 0.0656
- cZG: in def; initial 0.0768
- cZTL: in def; initial 0.2505

Reactions
1. cL_m_trscr: (nothing) => cL_m
   modifiers: cNI, cP, cP7, cP9, cT
   rate = def * function_4_cL_m_trscr(L, a, cNI, cP, cP7, cP9, cT, g1, n1, q1, F_LHY)
2. cL_m_degr: cL_m => (nothing)
   modifier: cL_m
   rate = def * function_4_cL_m_degr(L, cL_m, m1, m2)
3. cL_trsl: (nothing) => cL
   modifiers: cL_m
   rate = def * function_4_cL_trsl(L, cL_m, p1, p2)
4. cL_degr: cL => (nothing)
   modifier: cL
   rate = def * function_4_cL_degr(c, cL, def, g3, m3, p3)
5. cL_modif: (nothing) => cLm
   modifiers: cL
   rate = def * function_4_cL_modif(c, cL, def, g3, p3)
6. cLm_degr: cLm => (nothing)
   modifier: cLm
   rate = def * function_4_cLm_degr(cLm, def, m4)
7. cP_trsl: (nothing) => cP
   modifier: cP
   rate = def * function_4_cP_trsl(L, cP, p7)
8. cP_degr: cP => (nothing)
   modifier: cP
   rate = def * function_4_cP_degr(L, cP, m11)
9. cP9_m_trscr: (nothing) => cP9_m
   modifiers: cP, cL, cEC, cT
   rate = def * function_4_cP9_m_trscr_1(L, cEC, cL, cP, cT, e, g8, g9, n4, n7, parameter_2, parameter_7, q3)
10. cP9_m_degr: cP9_m => (nothing)
   modifier: cP9_m
   rate = def * function_4_cP9_m_degr(cP9_m, def, m12)
11. cP9_trsl: (nothing) => cP9
   modifiers: cP9_m
   rate = def * function_4_cP9_trsl(cP9_m, def, p8)
12. cP9_degr: cP9 => (nothing)
   modifier: cP9
   rate = def * function_4_cP9_degr(L, cP9, m13, m22)
13. cP7_m_trscr: (nothing) => cP7_m
   modifiers: cL, cLm, cP9, cT
   rate = def * function_4_cP7_m_trscr_1(cL, cLm, cP9, cT, def, e, f, g10, g11, n8, n9, parameter_6, parameter_7, F_PRR7)
14. cP7_m_degr: cP7_m => (nothing)
   modifier: cP7_m
   rate = def * function_4_cP7_m_degr(cP7_m, def, m14)
15. cP7_trsl: (nothing) => cP7
   modifiers: cP7_m
   rate = def * function_4_cP7_trsl(cP7_m, def, p9)
16. cP7_degr: cP7 => (nothing)
   modifier: cP7
   rate = def * function_4_cP7_degr(L, cP7, m15, m23)
17. cNI_m_trscr: (nothing) => cNI_m
   modifiers: cT, cLm, cP7
   rate = def * function_4_cNI_m_trscr_1(b, cLm, cP7, cT, def, e, g12, g13, n10, n11, parameter_12, parameter_7)
18. cNI_m_degr: cNI_m => (nothing)
   modifier: cNI_m
   rate = def * function_4_cNI_m_degr(cNI_m, def, m16)
19. cNI_trsl: (nothing) => cNI
   modifiers: cNI_m
   rate = def * function_4_cNI_trsl(cNI_m, def, p10)
20. cNI_degr: cNI => (nothing)
   modifier: cNI
   rate = def * function_4_cNI_degr(L, cNI, m17, m24)
21. cT_m_trscr: (nothing) => cT_m
   modifiers: cEC, cL, cSnRK2
   rate = def * function_4_cT_m_trscr(cEC, cL, def, e, g4, g5, n2, parameter_11, parameter_14, species_3, F_TOC1)
22. cT_m_degr: cT_m => (nothing)
   modifier: cT_m
   rate = def * function_4_cT_m_degr(cT_m, def, m5)
23. cT_trsl: (nothing) => cT
   modifiers: cT_m
   rate = def * function_4_cT_trsl(cT_m, def, p4)
24. cT_degr: cT => (nothing)
   modifiers: cZTL, cZG, cT
   rate = def * function_4_cT_degr(L, cT, cZG, cZTL, m6, m7, m8, p5)
25. cE4_m_trscr: (nothing) => cE4_m
   modifiers: cT, cEC, cL
   rate = def * function_4_cE4_m_trscr_1(cEC, cL, cT, def, e, g6, parameter_4, parameter_5, parameter_7, parameter_8)
26. cE4_m_degr: cE4_m => (nothing)
   modifier: cE4_m
   rate = def * function_4_cE4_m_degr(cE4_m, def, m34)
27. cE4_trsl: (nothing) => cE4
   modifiers: cE4_m
   rate = def * function_4_cE4_trsl(cE4_m, def, p23)
28. cE4_degr: cE4 => (nothing)
   modifiers: cE3n, cLUX, cCOP1d, cCOP1n, cE4
   rate = def * function_4_cE4_degr(cCOP1d, cCOP1n, cE3n, cE4, cLUX, def, m10, m35, m9, p21, p25, p26)
29. cE3_m_trscr: (nothing) => cE3_m
   modifiers: cL
   rate = def * function_4_cE3_m_trscr(cL, def, e, g16, n3)
30. cE3_m_degr: cE3_m => (nothing)
   modifier: cE3_m
   rate = def * function_4_cE3_m_degr(cE3_m, def, m26)
31. cE3_trsl: (nothing) => cE3
   modifiers: cE3_m
   rate = def * function_4_cE3_trsl(cE3_m, def, p16)
32. cE3_degr: cE3 => (nothing)
   modifiers: cCOP1c, cE3
   rate = def * function_4_cE3_degr(cCOP1c, cE3, def, m9)
33. cE3n_import: cE3 => cE3n
   modifiers: cE3, cE3n
   rate = def * function_4_cE3n_import(cE3, cE3n, def, p19, p20)
34. cE3n_degr: cE3n => (nothing)
   modifiers: cCOP1n, cCOP1d, cE4, cLUX, cG, cE3n
   rate = def * function_4_cE3n_degr(cCOP1d, cCOP1n, cE3n, cE4, cG, cLUX, def, m10, m19, m9, p17, p21, p25, p26, p28, p29)
35. cLUX_m_trscr: (nothing) => cLUX_m
   modifiers: cT, cEC, cL
   rate = def * function_4_cLUX_m_trscr(cEC, cL, cT, def, e, g2, g6, n13, parameter_3, parameter_7)
36. cLUX_m_degr: cLUX_m => (nothing)
   modifier: cLUX_m
   rate = def * function_4_cLUX_m_degr(cLUX_m, def, m34)
37. cLUX_trsl: (nothing) => cLUX
   modifiers: cLUX_m
   rate = def * function_4_cLUX_trsl(cLUX_m, def, p27)
38. cLUX_degr: cLUX => (nothing)
   modifiers: cE4, cE3n, cCOP1d, cCOP1n, cLUX
   rate = def * function_4_cLUX_degr_1(cCOP1d, cCOP1n, cE3n, cE4, cLUX, def, m10, m36, m9, p21, p25, p26)
39. cCOP1c_trsl: (nothing) => cCOP1c
   rate = def * function_4_cCOP1c_trsl(def, n5)
40. cCOP1c_degr: cCOP1c => (nothing)
   modifier: cCOP1c
   rate = def * function_4_cCOP1c_degr(L, cCOP1c, m27, p15)
41. cCOP1n_import: cCOP1c => cCOP1n
   modifier: cCOP1c
   rate = def * function_4_cCOP1n_import(cCOP1c, def, p6)
42. cCOP1n_degr: cCOP1n => (nothing)
   modifier: cCOP1n
   rate = def * function_4_cCOP1n_degr(L, cCOP1n, m27, p15)
43. cCOP1d_activ: cCOP1n => cCOP1d
   modifiers: cP, cCOP1n
   rate = def * function_4_cCOP1d_activ(L, cCOP1n, cP, n14, n6)
44. cCOP1d_degr: cCOP1d => (nothing)
   modifier: cCOP1d
   rate = def * function_4_cCOP1d_degr(L, cCOP1d, m31, m33)
45. cG_m_trscr: (nothing) => cG_m
   modifiers: cT, cP, cEC, cL
   rate = def * function_4_cG_m_trscr_1(L, cEC, cL, cP, cT, e, g14, g15, n12, parameter_1, parameter_7, q2)
46. cG_m_degr: cG_m => (nothing)
   modifier: cG_m
   rate = def * function_4_cG_m_degr(cG_m, def, m18)
47. cG_trsl: (nothing) => cG
   modifiers: cG_m
   rate = def * function_4_cG_trsl(cG_m, def, p11)
48. cG_degr: cG => (nothing)
   modifiers: cE3n, cG
   rate = def * function_4_cG_degr_1(cE3n, cG, def, m19, p17, p28, p29)
49. cG_cZTL_assoc: cG + cZTL <=> cZG
   modifiers: cG, cZG, cZTL
   rate = def * function_4_cG_cZTL_assoc(L, cG, cZG, cZTL, p12, p13)
50. cZTL_trsl: (nothing) => cZTL
   rate = def * function_4_cZTL_trsl(def, p14)
51. cZTL_degr: cZTL => (nothing)
   modifier: cZTL
   rate = def * function_4_cZTL_degr(cZTL, def, m20)
52. cZG_degr: cZG => (nothing)
   modifier: cZG
   rate = def * function_4_cZG_degr(cZG, def, m21)
53. cG_cE3_assoc: cE3 + cG => cEG
   modifiers: cE3, cG
   rate = def * function_4_cG_cE3_assoc(cE3, cG, def, p17)
54. cEG_degr: cEG => (nothing)
   modifiers: cCOP1c, cE3n, cG, cCOP1n, cCOP1d, cEG
   rate = def * function_4_cEG_degr_1(cCOP1c, cCOP1d, cCOP1n, cE3n, cEG, cG, def, m10, m19, m9, p17, p18, p28, p29, parameter_26)
55. cEC_form: (nothing) => cEC
   modifiers: cLUX, cE4, cE3n, cCOP1d, cCOP1n
   rate = def * function_4_cEC_form(cCOP1d, cCOP1n, cE3n, cE4, cLUX, def, m10, m9, p21, p25, p26)
56. cEC_degr: cEC => (nothing)
   modifiers: cCOP1n, cCOP1d, cG, cE3n, cEG, cEC
   rate = def * function_4_cEC_degr(L, cCOP1d, cCOP1n, cE3n, cEC, cEG, cG, d, g7, m10, m19, m32, m9, p17, p18, p24, p28, p29, parameter_26)
57. cABAR_m_trscr: (nothing) => cABAR_m
   modifiers: cT, cL
   rate = default * function_4_cABAR_m_trscr_1(cL, cT, def, e, parameter_13, parameter_17, parameter_24, parameter_7)
58. cABAR_m_degr: cABAR_m => (nothing)
   modifier: cABAR_m
   rate = default * function_4_cABAR_m_degr(def, m37, species_1)
59. cPP2C_act: (nothing) => cPP2C
   modifiers: cABAR_m
   rate = default * function_4_cPP2C_act_1(def, parameter_16, parameter_18, parameter_28, parameter_29, parameter_9, species_1)
60. cPP2C_degr: cPP2C => (nothing)
   modifier: cPP2C
   rate = default * function_4_cPP2C_degr_1(def, parameter_20, species_2)
61. cSnRK2_degr: cSnRK2 => (nothing)
   modifiers: cPP2C, cSnRK2
   rate = default * function_4_cSnRK2_degr(def, m30, species_2, species_3)
62. cSnRK2_act: (nothing) => cSnRK2
   rate = default * function_4_cSnRK2_act_1(def, parameter_27)
63. cs_act: (nothing) => cs
   modifiers: cs, cSnRK2
   rate = default * function_4_cs_act_1(L, def, parameter_10, parameter_15, parameter_21, parameter_25, species_3, species_4)
64. cs_degr: cs => (nothing)
   modifier: cs
   rate = default * function_4_cs_degr_1(def, m29, species_4)

Rules and equations
- D = 1 - L
- NPR1_WT = {1 if time < 28; otherwise {(-0.0113) * (time - 28 - floor((time - 28) / 24) * 24) + 0.6286 if {time - 28 - 24 * ceiling((time - 28) / 24) if time - 28 < 0 xor 24 < 0; otherwise time - 28 - 24 * floor((time - 28) / 24)} < 4; otherwise {0.003 * (time - 28 - floor((time - 28) / 24) * 24) + 0.5716 if {time - 28 - 24 * ceiling((time - 28) / 24) if time - 28 < 0 xor 24 < 0; otherwise time - 28 - 24 * floor((time - 28) / 24)} >= 4 and {time - 28 - 24 * ceiling((time - 28) / 24) if time - 28 < 0 xor 24 < 0; otherwise time - 28 - 24 * floor((time - 28) / 24)} < 8; otherwise {0.0774 * (time - 28 - floor((time - 28) / 24) * 24) - 0.0232 if {time - 28 - 24 * ceiling((time - 28) / 24) if time - 28 < 0 xor 24 < 0; otherwise time - 28 - 24 * floor((time - 28) / 24)} >= 8 and {time - 28 - 24 * ceiling((time - 28) / 24) if time - 28 < 0 xor 24 < 0; otherwise time - 28 - 24 * floor((time - 28) / 24)} < 12; otherwise {0.1815 * (time - 28 - floor((time - 28) / 24) * 24) - 1.2732 if {time - 28 - 24 * ceiling((time - 28) / 24) if time - 28 < 0 xor 24 < 0; otherwise time - 28 - 24 * floor((time - 28) / 24)} >= 12 and {time - 28 - 24 * ceiling((time - 28) / 24) if time - 28 < 0 xor 24 < 0; otherwise time - 28 - 24 * floor((time - 28) / 24)} < 16; otherwise {0.0085 * (time - 28 - floor((time - 28) / 24) * 24) + 1.4947 if {time - 28 - 24 * ceiling((time - 28) / 24) if time - 28 < 0 xor 24 < 0; otherwise time - 28 - 24 * floor((time - 28) / 24)} >= 16 and {time - 28 - 24 * ceiling((time - 28) / 24) if time - 28 < 0 xor 24 < 0; otherwise time - 28 - 24 * floor((time - 28) / 24)} < 20; otherwise {(-0.2591) * (time - 28 - floor((time - 28) / 24) * 24) + 6.8481 if {time - 28 - 24 * ceiling((time - 28) / 24) if time - 28 < 0 xor 24 < 0; otherwise time - 28 - 24 * floor((time - 28) / 24)} >= 20 and {time - 28 - 24 * ceiling((time - 28) / 24) if time - 28 < 0 xor 24 < 0; otherwise time - 28 - 24 * floor((time - 28) / 24)} < 24; otherwise 0}}}}}}}
- NPR1_SA = {{1.2393 * (time - 28) + 0.6286 if time > 28 and time <= 32; otherwise {0.5562 * (time - 28) + 3.3613 if time > 32 and time <= 36; otherwise {0.5897 * (time - 28) + 3.093 if time > 36 and time <= 40; otherwise {1.1649 * (time - 28) - 3.8089 if time > 40 and time <= 44; otherwise {0.6696 * (time - 28) + 4.1157 if time > 44 and time <= 48; otherwise {(-0.8328) * (time - 28) + 34.1643 if time > 48 and time <= 52; otherwise {(-0.4128) * (time - 28) + 24.0839 if time > 52 and time <= 56; otherwise {(-1.7801) * (time - 28) + 62.3676 if time > 56 and time <= 60; otherwise {(-0.2292) * (time - 28) + 12.7375 if time > 60 and time <= 64; otherwise {1.2106 * (time - 28) - 39.0947 if time > 64 and time <= 68; otherwise {(-0.6097) * (time - 28) + 33.7203 if time > 68 and time <= 72; otherwise {(-1.5657) * (time - 28) + 75.7827 if time > 72 and time <= 76; otherwise 0}}}}}}}}}}}} if time > 28 and time < 76; otherwise NPR1_WT}
- PRR7_on = {1 if true; otherwise 0}
- LHY_on = 1
- nb_TOC1 = {0.5606 if LHY_on = 1 and PRR7_on = 1; otherwise {0.5782 if LHY_on = 1; otherwise {0.5502 if PRR7_on = 1; otherwise 0.5689}}}
- nb_LHY = {0.4808 if LHY_on = 1 and PRR7_on = 1; otherwise {0.3646 if LHY_on = 1; otherwise 1}}
- nb_PRR7 = {0.3918 if LHY_on = 1 and PRR7_on = 1; otherwise {0.2113 if PRR7_on = 1; otherwise 1}}
- Kd_TOC1 = {1.3371 if LHY_on = 1 and PRR7_on = 1; otherwise {1.3925 if LHY_on = 1; otherwise {1.0212 if PRR7_on = 1; otherwise 1.0714}}}
- Kd_LHY = {2.5062 if LHY_on = 1 and PRR7_on = 1; otherwise {1.9185 if LHY_on = 1; otherwise 0}}
- WT = {1 if true; otherwise 0}
- na_TOC1 = {(1 - nb_TOC1) * (1 + Kd_TOC1) if WT = 1; otherwise 0}
- na_LHY = {(1 - nb_LHY) * (1 + Kd_LHY) if WT = 1; otherwise 0}
- na_PRR7 = {(1 - nb_PRR7) * (1 + Kd_PRR7) if WT = 1; otherwise 0}
- SA = {1 if true; otherwise 0}
- F_TOC1 = {nb_TOC1 + na_TOC1 * NPR1_SA / (Kd_TOC1 + NPR1_SA) if SA = 1; otherwise nb_TOC1 + na_TOC1 * NPR1_WT / (Kd_TOC1 + NPR1_WT)}
- F_LHY = {nb_LHY + na_LHY * NPR1_SA / (Kd_LHY + NPR1_SA) if SA = 1; otherwise nb_LHY + na_LHY * NPR1_WT / (Kd_LHY + NPR1_WT)}
- F_PRR7 = {nb_PRR7 + na_PRR7 * NPR1_SA / (Kd_PRR7 + NPR1_SA) if SA = 1; otherwise nb_PRR7 + na_PRR7 * NPR1_WT / (Kd_PRR7 + NPR1_WT)}

Functions
- function_4_cCOP1d_degr(L, cCOP1d, m31, m33) = m31 * (1 + m33 * (1 - L)) * cCOP1d
- function_4_cP7_m_degr(cP7_m, def, m14) = m14 * cP7_m / def
- function_4_cP7_m_trscr_1(cL, cLm, cP9, cT, def, e, f, g10, g11, n8, n9, parameter_6, parameter_7, F_PRR7) = F_PRR7 * parameter_6^parameter_7 / (parameter_6^parameter_7 + cT^parameter_7) * (n8 * (cLm + cL)^e / ((cLm + cL)^e + g10^e) + n9 * cP9^f / (cP9^f + g11^f)) / def
- function_4_cL_trsl(L, cL_m, p1, p2) = cL_m * (p1 * L + p2)
- function_4_cABAR_m_trscr_1(cL, cT, def, e, parameter_13, parameter_17, parameter_24, parameter_7) = parameter_13^parameter_7 / (parameter_13^parameter_7 + cT^parameter_7) * parameter_24 * cL^e / (cL^e + parameter_17^e) / def
- function_4_cABAR_m_degr(def, m37, species_1) = m37 * species_1 / def
- function_4_cP7_degr(L, cP7, m15, m23) = (m15 + m23 * (1 - L)) * cP7
- function_4_cP7_trsl(cP7_m, def, p9) = p9 * cP7_m / def
- function_4_cNI_m_degr(cNI_m, def, m16) = m16 * cNI_m / def
- function_4_cNI_m_trscr_1(b, cLm, cP7, cT, def, e, g12, g13, n10, n11, parameter_12, parameter_7) = parameter_12^parameter_7 / (parameter_12^parameter_7 + cT^parameter_7) * (n10 * cLm^e / (cLm^e + g12^e) + n11 * cP7^b / (cP7^b + g13^b)) / def
- function_4_cPP2C_act_1(def, parameter_16, parameter_18, parameter_28, parameter_29, parameter_9, species_1) = parameter_28 * parameter_16^parameter_9 / ((0.5 * (parameter_29 + species_1 + parameter_18 - ((parameter_29 + species_1 + parameter_18)^2 - 4 * parameter_29 * species_1)^(1 / 2)))^parameter_9 + parameter_16^parameter_9) / def
- function_4_cNI_degr(L, cNI, m17, m24) = (m17 + m24 * (1 - L)) * cNI
- function_4_cNI_trsl(cNI_m, def, p10) = p10 * cNI_m / def
- function_4_cL_m_degr(L, cL_m, m1, m2) = (m2 + (m1 - m2) * L) * cL_m
- function_4_cZG_degr(cZG, def, m21) = m21 * cZG / def
- function_4_cT_m_trscr(cEC, cL, def, e, g4, g5, n2, parameter_11, parameter_14, species_3, F_TOC1) = F_TOC1 * n2 / (1 + (cL / (g5 * (1 + (species_3 / parameter_14)^parameter_11)))^e) * g4 / (cEC + g4) / def
- function_4_cE4_trsl(cE4_m, def, p23) = p23 * cE4_m / def
- function_4_cs_act_1(L, def, parameter_10, parameter_15, parameter_21, parameter_25, species_3, species_4) = (parameter_25 + parameter_21 * L) * (1 - species_4) * parameter_15^parameter_10 / (parameter_15^parameter_10 + species_3^parameter_10) / def
- function_4_cL_degr(c, cL, def, g3, m3, p3) = (m3 * cL + p3 * cL^c / (cL^c + g3^c)) / def
- function_4_cG_m_degr(cG_m, def, m18) = m18 * cG_m / def
- function_4_cSnRK2_act_1(def, parameter_27) = parameter_27 / def
- function_4_cE4_m_degr(cE4_m, def, m34) = m34 * cE4_m / def
- function_4_cP9_degr(L, cP9, m13, m22) = (m13 + m22 * (1 - L)) * cP9
- function_4_cPP2C_degr_1(def, parameter_20, species_2) = parameter_20 * species_2 / def
- function_4_cE4_m_trscr_1(cEC, cL, cT, def, e, g6, parameter_4, parameter_5, parameter_7, parameter_8) = parameter_5^parameter_7 / (parameter_5^parameter_7 + cT^parameter_7) * parameter_8 * parameter_4 / (cEC + parameter_4) * g6^e / (cL^e + g6^e) / def
- function_4_cP9_trsl(cP9_m, def, p8) = p8 * cP9_m / def
- function_4_cT_trsl(cT_m, def, p4) = p4 * cT_m / def
- function_4_cT_degr(L, cT, cZG, cZTL, m6, m7, m8, p5) = (m6 + m7 * (1 - L)) * cT * (p5 * cZTL + cZG) + m8 * cT
- function_4_cT_m_degr(cT_m, def, m5) = m5 * cT_m / def
- function_4_cE4_degr(cCOP1d, cCOP1n, cE3n, cE4, cLUX, def, m10, m35, m9, p21, p25, p26) = (m35 * cE4 + p25 * cE4 * cE3n - p21 * p25 * cE4 * cE3n / (p26 * cLUX + p21 + m9 * cCOP1d + m10 * cCOP1n)) / def
- function_4_cZTL_trsl(def, p14) = p14 / def
- function_4_cL_modif(c, cL, def, g3, p3) = p3 * cL^c / (cL^c + g3^c) / def
- function_4_cEG_degr_1(cCOP1c, cCOP1d, cCOP1n, cE3n, cEG, cG, def, m10, m19, m9, p17, p18, p28, p29, parameter_26) = (m10 * cEG * cCOP1c + p18 * cEG - parameter_26 * (p18 * cEG + p17 * cE3n * p28 * cG / (p29 + m19 + p17 * cE3n)) / (m10 * cCOP1n + m9 * cCOP1d + parameter_26)) / def
- function_4_cEC_degr(L, cCOP1d, cCOP1n, cE3n, cEC, cEG, cG, d, g7, m10, m19, m32, m9, p17, p18, p24, p28, p29, parameter_26) = m10 * cCOP1n * cEC + m9 * cCOP1d * cEC + m32 * cEC * (1 + p24 * L * (p28 * cG / (p29 + m19 + p17 * cE3n) + (p18 * cEG + p17 * cE3n * p28 * cG / (p29 + m19 + p17 * cE3n)) / (m10 * cCOP1n + m9 * cCOP1d + parameter_26))^d / ((p28 * cG / (p29 + m19 + p17 * cE3n) + (p18 * cEG + p17 * cE3n * p28 * cG / (p29 + m19 + p17 * cE3n)) / (m10 * cCOP1n + m9 * cCOP1d + parameter_26))^d + g7^d))
- function_4_cG_cE3_assoc(cE3, cG, def, p17) = p17 * cE3 * cG / def
- function_4_cSnRK2_degr(def, m30, species_2, species_3) = m30 * species_3 * species_2 / def
- function_4_cCOP1d_activ(L, cCOP1n, cP, n14, n6) = n6 * L * cP * cCOP1n + n14 * cCOP1n
- function_4_cG_m_trscr_1(L, cEC, cL, cP, cT, e, g14, g15, n12, parameter_1, parameter_7, q2) = parameter_1^parameter_7 / (parameter_1^parameter_7 + cT^parameter_7) * (L * q2 * cP + n12 * g14 / (cEC + g14) * g15^e / (cL^e + g15^e))
- function_4_cP_degr(L, cP, m11) = m11 * cP * L
- function_4_cE3_trsl(cE3_m, def, p16) = p16 * cE3_m / def
- function_4_cE3_m_degr(cE3_m, def, m26) = m26 * cE3_m / def
- function_4_cE3_m_trscr(cL, def, e, g16, n3) = n3 * g16^e / (cL^e + g16^e) / def
- function_4_cs_degr_1(def, m29, species_4) = m29 * species_4 / def
- function_4_cLUX_trsl(cLUX_m, def, p27) = p27 * cLUX_m / def
- function_4_cLm_degr(cLm, def, m4) = m4 * cLm / def
- function_4_cG_cZTL_assoc(L, cG, cZG, cZTL, p12, p13) = p12 * L * cZTL * cG - p13 * (1 - L) * cZG
- function_4_cLUX_m_degr(cLUX_m, def, m34) = m34 * cLUX_m / def
- function_4_cP9_m_degr(cP9_m, def, m12) = m12 * cP9_m / def
- function_4_cLUX_m_trscr(cEC, cL, cT, def, e, g2, g6, n13, parameter_3, parameter_7) = parameter_3^parameter_7 / (parameter_3^parameter_7 + cT^parameter_7) * n13 * g2 / (cEC + g2) * g6^e / (cL^e + g6^e) / def
- function_4_cP9_m_trscr_1(L, cEC, cL, cP, cT, e, g8, g9, n4, n7, parameter_2, parameter_7, q3) = parameter_2^parameter_7 / (parameter_2^parameter_7 + cT^parameter_7) * (L * q3 * cP + (n4 + n7 * cL^e / (cL^e + g9^e)) * g8 / (cEC + g8))
- function_4_cE3n_import(cE3, cE3n, def, p19, p20) = (p19 * cE3 - p20 * cE3n) / def
- function_4_cE3n_degr(cCOP1d, cCOP1n, cE3n, cE4, cG, cLUX, def, m10, m19, m9, p17, p21, p25, p26, p28, p29) = (m10 * cE3n * cCOP1n + m9 * cE3n * cCOP1d + p25 * cE4 * cE3n - p21 * p25 * cE4 * cE3n / (p26 * cLUX + p21 + m9 * cCOP1d + m10 * cCOP1n) + p17 * cE3n * p28 * cG / (p29 + m19 + p17 * cE3n)) / def
- function_4_cE3_degr(cCOP1c, cE3, def, m9) = m9 * cE3 * cCOP1c / def
- function_4_cLUX_degr_1(cCOP1d, cCOP1n, cE3n, cE4, cLUX, def, m10, m36, m9, p21, p25, p26) = (m36 * cLUX + p26 * cLUX * p25 * cE4 * cE3n / (p26 * cLUX + p21 + m9 * cCOP1d + m10 * cCOP1n)) / def
- function_4_cZTL_degr(cZTL, def, m20) = m20 * cZTL / def
- function_4_cEC_form(cCOP1d, cCOP1n, cE3n, cE4, cLUX, def, m10, m9, p21, p25, p26) = p26 * cLUX * p25 * cE4 * cE3n / (p26 * cLUX + p21 + m9 * cCOP1d + m10 * cCOP1n) / def
- function_4_cG_degr_1(cE3n, cG, def, m19, p17, p28, p29) = (m19 * cG + p28 * cG - p29 * p28 * cG / (p29 + m19 + p17 * cE3n)) / def
- function_4_cG_trsl(cG_m, def, p11) = p11 * cG_m / def
- function_4_cL_m_trscr(L, a, cNI, cP, cP7, cP9, cT, g1, n1, q1, F_LHY) = F_LHY * (L * q1 * cP + n1 * g1^a / ((cP9 + cP7 + cNI + cT)^a + g1^a))
- function_4_cCOP1n_import(cCOP1c, def, p6) = p6 * cCOP1c / def
- function_4_cCOP1c_degr(L, cCOP1c, m27, p15) = m27 * cCOP1c * (1 + p15 * L)
- function_4_cCOP1c_trsl(def, n5) = n5 / def
- function_4_cP_trsl(L, cP, p7) = p7 * (1 - L) * (1 - cP)
- function_4_cCOP1n_degr(L, cCOP1n, m27, p15) = m27 * cCOP1n * (1 + p15 * L)

Parameters
n1 = 2.6; n2 = 0.35; n3 = 0.29; n4 = 0.04; n5 = 0.4; n6 = 20; n7 = 0.1; n8 = 0.5; n9 = 0.6; n10 = 0.3; n11 = 0.6; n12 = 9
n13 = 2; n14 = 0.1; g1 = 0.1; g2 = 0.01; g3 = 0.6; g4 = 0.006; g5 = 0.2; g6 = 0.3; g7 = 1; g8 = 0.04; g9 = 0.3; g10 = 0.5
g11 = 0.7; g12 = 0.1; g13 = 1; g14 = 0.02; g15 = 0.4; g16 = 0.3; m1 = 0.54; m2 = 0.24; m3 = 0.2; m4 = 0.2; m5 = 0.3; m6 = 0.2
m7 = 0.1; m8 = 0.5; m9 = 0.2; m10 = 0.1; m11 = 1; m12 = 1; m13 = 0.32; m14 = 0.4; m15 = 0.7; m16 = 0.5; m17 = 0.5; m18 = 3.4
m19 = 0.9; m20 = 0.6; m21 = 0.08; m22 = 0.1; m23 = 0.5; m24 = 0.5; m25 = 0.9; m26 = 0.5; m27 = 0.1; m28 = 28; m29 = 0.3; m30 = 1
m31 = 0.1; m32 = 0.2; m33 = 13; m34 = 0.6; m35 = 0.3; m36 = 0.3; m37 = 0.4; a = 2; b = 2; c = 2; d = 2; e = 2
f = 2; p1 = 0.13; p2 = 0.27; p3 = 0.1; p4 = 0.5; p5 = 1; p6 = 0.2; p7 = 0.3; p8 = 0.6; p9 = 0.8; p10 = 0.54; p11 = 0.5
p12 = 10; p13 = 0.1; p14 = 0.14; p15 = 2; p16 = 0.62; p17 = 17; p18 = 4; p19 = 1; p20 = 0.1; p21 = 1; p22 = 0.5; p23 = 0.37
p24 = 11; p25 = 2; p26 = 0.3; p27 = 0.8; p28 = 2; p29 = 0.1; p30 = 0.9; q1 = 1; q2 = 1.56; q3 = 3; L = 1; lightOffset = 0
cyclePeriod = 24; lightAmplitude = 1; phase = 0; twilightPeriod = 0.05; photoPeriod = 12; parameter_1 (g17) = 0.6; parameter_2 (g18) = 0.4; parameter_3 (g19) = 0.4; parameter_4 (g20) = 0.03; parameter_5 (g21) = 0.4; parameter_6 (g22) = 0.1; parameter_7 (g) = 2
parameter_8 (n15) = 2; parameter_9 (h) = 2; parameter_10 (i) = 2; parameter_11 (j) = 2; parameter_12 (g23) = 0.6; parameter_13 (g24) = 0.3; parameter_14 (g25) = 0.5; parameter_15 (g26) = 0.3; parameter_16 (g27) = 0.2; parameter_17 (g28) = 0.1; parameter_18 (g29) = 1; parameter_19 (m38) = 0.3
parameter_20 (m39) = 0.2; parameter_21 (n18) = 0.5; parameter_22 (n16) = 0; parameter_23 (quantity) = 0; parameter_24 (n17) = 0.5; parameter_25 (n19) = 0.2; parameter_26 (p31) = 0.1; parameter_27 (p32) = 0.1; parameter_28 (p33) = 0.2; parameter_29 (A0) = 1; Kd_PRR7 = 0